Partitioning defective 6 homolog alpha (PARD6A, UniProt Q9NPB6)

Organism: Homo sapiens

Reactions catalysed
Ribosomal protein S6 kinase alpha-1 => Ribosomal protein S6 kinase alpha-1 + Phosphate

Reactions it takes part in
Cell division control protein 42 homolog with GTP + Partitioning defective 6 homolog alpha + Protein kinase C zeta type => Cell division control protein 42 homolog with GTP + Partitioning defective 6 homolog alpha + Protein kinase C zeta type

Function
Adapter protein involved in asymmetrical cell division and cell polarization processes. Probably involved in the formation of epithelial tight junctions. Association with PARD3 may prevent the interaction of PARD3 with F11R/JAM1, thereby preventing tight junction assembly. The PARD6-PARD3 complex links GTP-bound Rho small GTPases to atypical protein kinase C proteins